MNXR201390: reaction in the MetaNetX namespace

Reaction: reduced [NADPH--hemoprotein reductase] (MNXM1090405) + 6-deoxo-28-norteasterone (MNXM1376320) + O2 (MNXM735438) = oxidized [NADPH--hemoprotein reductase] (MNXM1090406) + 6alpha-hydroxy-28-norteasterone (MNXM1376321) + H2O (WATER)
Not balanced or not checked.

The same reaction in each source database:
- Rhea 70115: 6-deoxo-28-norteasterone + reduced [NADPH--hemoprotein reductase] + O2 = 6alpha-hydroxy-28-norteasterone + oxidized [NADPH--hemoprotein reductase] + H2O + H(+)
